RHEA:61900: betaenone C + AH2 = betaenone B + A

Left side:
- betaenone C: CHEBI:145053; formula C21H34O5, charge 0; SMILES CC[C@@H](C)[C@@H]1[C@](C)(C(=O)/C=C\O)[C@H]2[C@H](C)C[C@@](C)(O)C[C@@H]2C(=O)[C@@]1(C)O
- AH2 [hydrogen donor]: CHEBI:17499; formula H2R, charge 0; SMILES [H]*[H]
Right side:
- betaenone B: CHEBI:145054; formula C21H36O5, charge 0; SMILES CC[C@@H](C)[C@@H]1[C@](C)(C(=O)CCO)[C@H]2[C@H](C)C[C@@](C)(O)C[C@@H]2C(=O)[C@@]1(C)O
- A [hydrogen acceptor]: CHEBI:13193; formula R, charge 0; SMILES *
Reaction SMILES (left to right): [H][C@]12[C@H](C)C[C@@](C)(O)C[C@]1([H])C(=O)[C@@](C)(O)[C@H]([C@H](C)CC)[C@]2(C)C(=O)/C=C\O.[H]*[H]>>[H][C@]12[C@H](C)C[C@@](C)(O)C[C@]1([H])C(=O)[C@@](C)(O)[C@H]([C@H](C)CC)[C@]2(C)C(=O)CCO.*
Status: approved, chemically balanced.

Enzymes curated in Swiss-Prot (1 proteins, 1 organisms):
- Parastagonospora nodorum (strain SN15 / ATCC MYA-4574 / FGSC 10173) (Glume blotch fungus) (Phaeosphaeria nodorum): sthC, Short-chain dehydrogenase/reductase sthC (Q0UK52; physiological direction left-to-right; experimental; PMID:31553484)

Literature: PMID:31553484
